Organism: Methanotorris igneus (strain DSM 5666 / JCM 11834 / Kol 5)

Sub-pathway: IMP from hypoxanthine
Step 1 of 1: Hypoxanthine/guanine phosphoribosyltransferase, gene hpt (Metig_0361), UniProt F6BB32, EC 2.4.2.8
  IMP + diphosphate = hypoxanthine + 5-phospho-alpha-D-ribose 1-diphosphate [RHEA:17973]
  GMP + diphosphate = guanine + 5-phospho-alpha-D-ribose 1-diphosphate [RHEA:25424]
  Location: Cytoplasm
  Function: Catalyzes a salvage reaction resulting in the formation of IMP that is energically less costly than de novo synthesis.
  Evidence for the pathway: by sequence model

Pathway: IMP biosynthesis via salvage pathway (purine metabolism) in Methanotorris igneus (strain DSM 5666 / JCM 11834 / Kol 5).
